A lipid-related gene of Arabidopsis thaliana (LIPID MAPS Proteome Database).

GO function: transferase activity (IEA)
Domains: DUF4378

Name of this entry: AT2G39435, phosphatidylinositol N-acetyglucosaminlytransferase subunit P-like protein (Arabidopsis thaliana).